# 5-Oxohexanoic acid
KEGG compound C02129
Also called: 5-Oxohexanoate; 4-Acetylbutyric acid

[Properties]
- Formula: C6H10O3
- Exact mass: 130.063
- Mol weight: 130.1418

[Reactions]
- Cyclohexane-1,3-dione + H2O <=> 5-Oxohexanoic acid (R03211, EC 3.7.1.10)

[Classification]
- Lipids > FA  Fatty acyls > FA01 Fatty Acids and Conjugates > FA0106 Oxo fatty acids

[Cross-references]
- CAS: 3128-06-1
- PubChem: 5208
- ChEBI: 15888
- LIPIDMAPS: LMFA01060010
- PDB-CCD: 4AT[PDBj]
- 3DMET: B01535
- NIKKAJI: J56.059F
